hsa-miR-4640-5p
Homo sapiens, miRTarBase

Content: experimentally tested microRNA to target interactions; genes are those of the organism named

Weak evidence from HITS-CLIP, PMID 19536157 (4):
- EIF1AD (eukaryotic translation initiation factor 1A domain containing)
- OTOF (otoferlin)
- SAMD4A (sterile alpha motif domain containing 4A)
- ZNF154 (zinc finger protein 154)

Weak evidence from HITS-CLIP, PMID 23313552 (6):
ATXN2, CDKN2B, KLHL15, LMBR1L, PDE4C, SLC39A1

Weak evidence from HITS-CLIP, PMID 23706177 (1):
EIF4EBP1

Weak evidence from HITS-CLIP, PMID 23824327 (20):
DARS1, SH3BP2, APOBEC3F, MED16, SGPL1, BRMS1L, ZYG11B, ZSCAN22, KIF1C, GINM1, TACO1, CSRP1, ATP6V0A2, ATP5F1A, TMEM41B, ZNF878, ZMAT2, AAK1, CD3D, UGDH

Weak evidence from PAR-CLIP, PMID 20371350 (1):
- FANCA (FA complementation group A)

Weak evidence from PAR-CLIP, PMID 21572407 (5):
TJAP1 ZNF585B ZNF410 HOXA3 HSPA4L

Weak evidence from PAR-CLIP, PMID 22012620 (3):
- MBL2 (mannose binding lectin 2)
- OSBPL5 (oxysterol binding protein like 5)
- RAB15 (RAB15, member RAS oncogene family)

Weak evidence from PAR-CLIP, PMID 22100165 (1):
- CENPN (centromere protein N)

Weak evidence from PAR-CLIP, PMID 22291592 (4):
TMEM67, TLN2, ZBTB40, BCL11B

Weak evidence from PAR-CLIP, PMID 23446348 (11):
- ANKRD23 (ankyrin repeat domain 23)
- ANKRD52 (ankyrin repeat domain 52)
- ARRDC2 (arrestin domain containing 2)
- CCL5 (C-C motif chemokine ligand 5)
- DARS2 (aspartyl-tRNA synthetase 2, mitochondrial)
- FAM89A (family with sequence similarity 89 member A)
- FOS (Fos proto-oncogene, AP-1 transcription factor subunit)
- FXYD5 (FXYD domain containing ion transport regulator 5)
- ORAI2 (ORAI calcium release-activated calcium modulator 2)
- SLIT1 (slit guidance ligand 1)
- WSB1 (WD repeat and SOCS box containing 1)

Weak evidence from PAR-CLIP, PMID 23592263 (29):
ABT1, ASB16, ATG7, C1orf226, CDC5L, CERS1, CNNM4, COX10, DUSP2, EEPD1, EFNB1, FSTL4, GATAD2A, ITM2C, ITPRIP, MLLT1, NDUFA11, NOC2L, PHYHIP, POLR2J3, PPIC, RAD50, SAMD4B, SRCIN1, TAF8,
TMEM254, UBTF, UPK3BL1, WFIKKN2

Weak evidence from PAR-CLIP, PMID 23708386 (1):
PADI3

Weak evidence from PAR-CLIP, PMID 24398324 (1):
- NPHP3 (nephrocystin 3)

Weak evidence from PAR-CLIP, PMID 26701625 (25):
- NPLOC4 (NPL4 homolog, ubiquitin recognition factor)
- TMEM201 (transmembrane protein 201)
- CDR2L (cerebellar degeneration related protein 2 like)
- FURIN (furin, paired basic amino acid cleaving enzyme)
- MTHFD1 (methylenetetrahydrofolate dehydrogenase, cyclohydrolase and formyltetrahydrofolate synthetase 1)
- CCT7 (chaperonin containing TCP1 subunit 7)
- CTXN1 (cortexin 1)
- FKBP8 (FKBP prolyl isomerase 8)
- SART3 (spliceosome associated factor 3, U4/U6 recycling protein)
- GRAMD1B (GRAM domain containing 1B)
- ARPIN (actin related protein 2/3 complex inhibitor)
- NACC1 (nucleus accumbens associated 1)
- NCKAP5L (NCK associated protein 5 like)
- PDGFB (platelet derived growth factor subunit B)
- SMCR8 (SMCR8-C9orf72 complex subunit)
- KLC2 (kinesin light chain 2)
- RHOA (ras homolog family member A)
- ZNF787 (zinc finger protein 787)
- SMC1A (structural maintenance of chromosomes 1A)
- HDGF (heparin binding growth factor)
- MARCKSL1 (MARCKS like 1)
- ZBTB20 (zinc finger and BTB domain containing 20)
- RAB1B (RAB1B, member RAS oncogene family)
- TOMM40 (translocase of outer mitochondrial membrane 40)
- RALBP1 (ralA binding protein 1)

Weak evidence from PAR-CLIP, PMID 27292025 (8):
TTC22 POP5 FAM193B CELF3 LIPG FBXO48 MRPS23 FLCN
